ZC3H15 (zinc finger CCCH-type containing 15)
Signalling relations curated in SPIKE. Organism: Homo sapiens.

Interacts with: IKBKE (IP) [PMID 17353931]